Regulon: IXR1 regulon (part 3 of 3)
Species: Saccharomyces cerevisiae S288c
Database: YEASTRACT+
Systematic name: YKL032C
Product: DNA-binding transcription repressor IXR1
Targets: 4944 genes: 125 with DNA binding evidence, 4913 with expression evidence, 94 with both
Sign: positive means that the factor raises the gene's expression

DIP2, ZRT2, RKM5, ACF2, ASP3-1, YLR156W, ASP3-2, ASP3-3, YLR159W, ASP3-4, YLR161W, MAS1, EMG1, NCW2, FRE1, RSA3, UTP13, EST1, TOP3, MAP1, CDD1, YLR278C, NNT1, CTS1, GSP1,
EXG1, ACO1, SPH1, NKP2, CWC24, NMA1, MID2, DIC1, ADE13, YLR363W-A, ELO3, CSR1, IKI3, RPS29A, VPS33, AFG2, DUS3, SFP1, RPL31B, UTP21, INA1, TDA5, CRN1, TSR2, GMC2,
SST2, YLR460C, PAU4, YRF1-4, YRF1-5, YML133C, ERO1, PHO84, NAB6, ATR1, DAT1, ZDS2, PML39, DUS1, BET5, HMG1, RPS1B, OGG1, GAL80, PRM6, RPS18B, YML018C, TRM9, HXT2, YMR013W-A,
SOK2, STB4, BUB2, RIM9, AVO2, NAT4, YMR085W, VBA1, UTP15, PKR1, NDE1, SWP1, NUP53, HLJ1, RPL36A, ICY1, MGL2, SCJ1, SKY1, GUA1, RNH1, TAF9, CUS1, YHM2, RPL20A,
ADG3, GFD1, TRM732, YMR265C, RSN1, DSK2, LCB1, UBP15, PSE1, DIA1, YMR317W, ADH6, YMR321C, YRF1-6, YNL338W, HXT14, DAL82, SKP2, YPT11, TRF5, RFC3, WSC2, POP3, PRM1, MET2,
RPA49, SLA2, KEX2, PDR16, POP1, RAP1, MER1, CHS1, YNL190W, SWT21, IPI3, BNI5, RIA1, YNL162W-A, GIM3, INN1, MFA2, MEP2, YNL134C, RPC19, YNL108C, INP52, RAS2, YNL095C, TCB2,
NIS1, IMP4, RNH201, AQR1, YNL058C, MSG5, SFB2, YNL046W, EFM6, FAP1, RLP7, YNR014W, ATP23, BUD17, ZNG1, RSM19, DBP6, AGA1, YNR048W, LYS9, MNT4, YNR066C, YNR068C, COS10, PAU6,
AAD15, BDS1, PAU20, ENB1, ZPS1, RIB4, RRP40, ARG8, TRM13, NDJ1, ITR2, WRS1, HMI1, REX4, BRX1, YOL075C, NUF2, HST1, MET22, PRS5, ARG1, YOL057W, SPE2, LDS2, NOP12,
RPP2A, YOL036W, SIL1, TAT2, TOS7, CMK2, YOL014W, YOL013W-A, PLB3, HMS1, YOR062C, RPL3, SGO1, BUD21, TMA46, RKI1, NUP1, RAS1, RGS2, LEU9, TRS33, IAH1, ADE2, ORT1, BAG7,
SFL1, THI80, PDR5, LCB4, MED4, DCI1, THI72, LIP5, MRM1, HIS3, DED1, GEP3, PTP2, STE4, RUD3, RPB8, RPL33B, DFR1, MET7, PUS7, ENV9, SEC63, PAC1, FSF1, YTM1,
TPO4, YOR283W, RAX1, CPA1, RRG7, RPL20B, SFG1, LDB19, PRO2, MRS2, TEA1, YOR338W, TYE7, YOR365C, GDH1, RDR1, YOR385W, YOR389W, YRF1-7, YPL278C, YPL277C, SAM3, SAM4, DIM1, HFI1,
YAH1, ATG41, NEW1, FLC1, PUS1, NIP7, RPL7B, GUP2, RTT10, SPT14, MEX67, ATG29, CDC60, TGS1, PRM4, PRP46, GIP3, ELP4, RLM1, YPL088W, SEN54, YPL068C, SUR1, DIG1, NOP4,
ISM1, MET31, TRM44, SUV3, SMA1, SKS1, ECM23, VTC3, CTF19, IRC15, SNF8, CIT3, SUT2, EAF3, GLN1, THP3, FCY1, ROX1, YPR071W, TKL1, ASR1, RPL11A, COG4, RPC40, RGC1,
RRG8, THI22, ANT1, NAT3, RRP9, MEP3, NOC4, ASN1, TPO3, ORC4, MET16, JIP5, BSP1, CSA1, SEC23, RPC82, OPT2, CDC24, RBG1, MYO4, MAK16, ATS1, SPO7, EFB1, SEN34,
YAR064W, PHO11, YBL113C, YBL109W, PAU9, YBL107W-A, ECM21, RPL32, NUP170, ILS1, KTI11, SKT5, FUI1, URA7, RIB1, POP8, LAA2, LDB7, HTB2, DSF2, FLR1, GAL1, FUR4, YPK3, HMT1,
YRO2, PRP6, ECM2, NRG2, TEC1, AAC3, TOK1, GWT1, TAX4, PRY1, ARG2, UTP18, LAS21, MTR4, UBX6, NSP1, YPR204W, YAR009C, YBR196C-A, YCL019W, YDR034C-D, YBL005W-B, YDR034C-C, YDR098C-B, YDR098C-A,
YDR170W-A, YDR210C-C, YDR210W-A, YDR261C-C, YDR316W-B, YDR316W-A, YDR365W-B, YDR365W-A, LYS20, YER160C, IMP21, YER138C, YER137C-A, YER159C-A, YFL002W-A, YGR161C-D, YFL041W-A, YGR027W-B, YGR038C-A, YGR038C-B, YAR010C, YGR027W-A, YGR109W-B, YGR109W-A, YGR161C-C,
NBL1, YIL080W, YIL082W-A, CMI7, YJR027W, YJR028W, YJR026W, YLR157C-B, YKL068W-A, LYS21, YLL066W-B, YLR035C-A, YLR157C-A, RRT15, YLR227W-B, YLR227W-A, YLR256W-A, YLR285C-A, YLR410W-A, YML045W, YLR466C-B, YML039W, YML040W, YMR045C, YMR247W-A,
YNL284C-A, YNL284C-B, YNL054W-A, SLO1, YOL103W-B, YOL103W-A, YOL097W-A, YOR072W-B, YOR142W-B, YOR142W-A, YOR192C-A, YOR343W-B, YOR343W-A, YOR394C-A, YRF1-8, YPL257W-A, YPL257W-B, YPR158C-D, YPR137C-B, YPR137C-A, YPR158C-C, YPR158W-A, YBL005W-A, YBR012W-A, YBR072C-A,
YJL077W-B, YJL047C-A, SNR73, YBR012W-B, YCL020W, YDR210C-D, YDR210W-B, YDR261C-D, YDR261W-A, YDR261W-B, YFL002W-B, YGR161W-A, YGR161W-B, YHR213W-B, YHR214C-B, YHR214C-C, YJR029W, YLR410W-B, YML045W-A, YMR046C, YMR050C, YMR051C, YNL054W-B, YOR192C-B, YOR192C-C,
YPR158W-B, YBL100W-A, YBL100W-B, YLR157W-E, YIL082W, YIL047C-A

Microarray analysis - WT vs TF Deletion (indirect evidence; Vizoso-Vázquez 2018, PMID 29449612). Strain W303a. Condition: Grown overnight in complete SD medium with specific amino acid supplements and 2% glucose, then diluted to OD600 0.4 in fresh medium and cultured at 30 °C with shaking until mid-log phase (OD600 0.6). Transcription factor gene deletion. Genes negatively regulated (1256):
SEO1, YAL064W-B, YAL064W, FLO9, PBY1, YBR096W, VPS15, MMS4, YSA1, TKL2, PTC4, ATG14, MEC1, ATG42, RTC2, YSW1, ARA1, TBS1, ICS2, IFA38, CDC28, ECM31, EHT1, YPC1, AIM4,
DER1, LDH1, KTR3, FTH1, DUR12, NGR1, HPC2, YBP1, PYC2, PDB1, YBR225W, OM14, AAG1, ERT1, VVS1, YBR242W, RCF3, HSM3, RIF1, DPB3, SAF1, YBR284W, HAB1, APM3, MAL33,
MAL31, MAL32, CHA1, MRC1, KRR1, LRE1, KTA1, ATG22, MXR2, FRM2, KCC4, LEU2, ADP1, CWH43, PET18, HSP30, YCR023C, NPP1, RIM1, PHO87, TVS1, ERS1, FUB1, TRX3, PAU3,
ADH7, SOR2, HXT15, THI13, GUD1, MFG1, SHS1, HBT1, FMP45, YDL218W, RRI1, YDL199C, SNF3, NUS1, UFD2, DLD2, AIR2, GLT1, ATG9, CRD1, RPO21, PPH21, CDC53, STF1, YDL129W,
VCX1, SNA4, UBP1, YFH1, IWR1, TMA17, MSS2, PHO2, POL3, DUN1, PMT1, PMT5, UBX3, NUR1, YDL086W, NDE2, MRK1, MDH3, BRE1, PEX19, USO1, YDL057W, FAD1, ARP2, MRX9,
GPM2, RPN4, CDC7, GRX6, APC11, PTC1, NTH1, MLG1, GCV1, ATG31, VPS54, REG1, RAD28, PST2, YDR034C-A, NRG1, HEM13, DET1, CDC34, PST1, EMC10, TGL2, LCB2, AIM7, RTR2,
OCA6, FMP16, PET100, VPS41, TVP23, SLU7, ALT2, TMA64, YDR131C, DOP1, PEX7, SAN1, NBP2, SEC1, SEC5, ARG82, UBC1, SDH4, SAS4, CDC1, PLP1, ATC1, UPS3, REF2, CBS2,
SPC19, RAV2, COQ4, MSC2, CRF1, PCF11, PRP42, YDR239C, AMD2, YDR248C, BTT1, CTA1, YAP6, YDR262W, DON1, TLD1, GCN2, DPP1, ZIP1, MGP12, INM2, RTT103, DPL1, HDA2, SUR2,
HNT2, PMT7, SRB7, OMS1, MRPL35, IRC3, MRX8, MRPS28, SVF1, YPS7, SPC110, CTS2, CIN10, IAT4, DIT1, DFM1, YDR415C, SNX41, GPI17, PPM1, APT2, TSA2, NHX1, HEH2, SPP41,
PRP3, PHO8, KRE2, VPS52, VPS72, VPS60, IZH1, VPS3, ITR1, SAM2, LPP1, GRX2, SLF1, EUG1, SPS2, SNA2, DSF1, HXT13, HPA3, SIT1, CIN8, SDD1, FRD1, UTR5, GEA2,
VAC8, UBC8, GLC3, MIT1, VAB2, YEA4, WBP1, MNN1, PMI40, SEC3, TIR1, HEM14, YAT2, CHO1, GAL83, SMB1, FIR1, EDC2, ERG28, SPO73, SAP1, CAJ1, JHD1, PIC2, PCL6,
ICL1, RRT13, MRX1, ICP55, LDM1, TSC11, AST2, AVT6, GLC7, GDI1, UBP5, YER158C, RAD4, DNF1, RAD3, TMT1, DMC1, FMP10, COS4, DDI3, THI5, AQY3, DAK2, ZNF1, YFL051C,
FMP32, SEC53, FET5, HAC1, AGX1, CAK1, CAF16, PAU5, WWM1, SMC1, YFH7, CMK1, AIP5, IGD1, ROG3, PES4, SMC2, ERJ5, KEG1, MRX20, BNA6, KGD4, YGL258W-A, FZF1, BRR6,
RTF1, SEC15, TAN1, SAP4, COG1, NIF3, SIP2, KEX1, EMP24, DSD1, CDC55, ATG1, BUD13, YRB30, AIM14, YGL159W, RCK1, AMS1, NUT1, GPI10, ITC1, SNT2, MET13, GPG1, COQ8,
SNF4, TAF6, NSA1, YGL108C, VPS73, SEH1, VPS45, SPC105, NBP35, MMS2, MAD1, SCY1, YGL081W, HNM1, HSF1, ALG2, YBP2, PKP2, RNA15, HEM2, OCH1, HOP2, CWH41, GET1, CKB1,
ATE1, KAP122, LEU1, PMC1, ERG26, TFG2, SNU71, UGA1, MTL1, YGR026W, ERV1, GSC2, ORM1, NQM1, RME1, YGR045C, TFC4, SCM4, FMP48, MCO32, RSC1, YGR067C, ENV11, UPF3, PDC6,
DBF2, DRN1, MDR1, CLB6, YGR111W, YGR122W, VSB1, YGR127W, CBF2, VPS62, ECL1, GPC1, RSR1, CYS4, PTI1, RTS3, GTR2, MSM1, PBP1, OKP1, RNR4, QCR9, BUB1, CRH1, PDX1,
XKS1, YGR201C, YCH1, TDA10, GPI1, AMA1, SPG1, KEL2, LSC2, CPD1, SOL4, MGA1, COQ6, GND2, SLH1, TAF1, CWC22, PXR1, IMA1, MAL12, COS6, COS8, DFP4, YHL042W, WSC4,
APM2, YHL017W, YHL012W, YAP3, NEM1, SOD2, YSC83, ARG4, MYO1, VMA16, DAP2, YHI9, PIH1, RRF1, MSC7, NCP1, FSH1, SMF2, YHR054C, RSC30, PAN5, HTD2, QNS1, PPE1, BIG1,
GRE3, TRR2, ECM14, SPS100, YHR140W, RTT107, LAM1, KEL1, PEX18, DNA2, CDC23, MTG2, ATG7, OYE2, GPI16, ERG9, AIM18, SMN1, SET5, BAT1, YHR210C, FLO5, IMA3, POT1, COA1,
GUT2, MLP2, SSL2, AXL2, TMA108, OM45, KGD1, AYR1, SIM1, RPI1, PRM5, COX5B, PFK26, FMC1, FYV10, AIM19, CAB2, SEC28, HOP1, PCI8, MAM33, SEC6, RNR3, RGI2, MMF1,
PCL7, NEO1, AGE2, SSM4, EMC5, IRR1, VID28, YIL014C-A, PDR11, TIR3, DOT5, NAS2, EPS1, INP51, MPH1, EGH1, DSN1, SEC11, DAL4, LYS1, NRE1, YPS6, PAU15, YIR042C, IMA4,
YJL218W, REE1, LAA1, NCE101, ECM25, ASG7, ERG20, YJL163C, FMP33, CIS3, FBP26, INO1, SNA3, ROQ1, GLG2, LCB3, YJL132W, RPE1, PHO86, ASF1, IME2, SET4, CHS6, SAP185, PHS1,
PET130, MAD3, AVT1, APL1, MHO1, SPC1, GPI14, TMA22, ILV3, RBH2, PET191, HUL4, MLO127, VPS55, ANB1, UTR1, RFC2, HAM1, AIM24, ACF4, YJR084W, BIR1, FIP1, IME1, SFC1,
YJR096W, YJR098C, VPS25, PXP2, YJR114W, TDA4, STE24, ILM1, RSF2, MNS1, XPT1, SGM1, HIR3, YJR142W, PGU1, THI11, HXT16, SOR1, MPH3, PAU16, URA1, SAC1, ADD66, SDS22, HYM1,
PXA2, ASH1, SPE1, TPO5, SNU114, KKQ8, TPK3, PIR3, YKL162C, MCR1, DBR1, SDH3, TGL1, CTK1, RCI50, RRN3, SSH4, OAC1, APN1, YKL107W, GFA1, MBR1, YKL091C, MIF2, HOT13,
PSG1, AAN1, YNK1, YET1, YKL063C, DEF1, SFK1, LPX2, SPC42, VPS24, PTM1, TUL1, TTI1, GPX1, PAN3, UFD4, LAC1, ECM9, FOX2, PRY2, YPT52, HEL1, YKR018C, RQT4, SET3,
DAL80, GAP1, PLN1, FMP46, HFL1, MRS4, GLG1, GPT2, ECM4, MSA2, VPS501, TRZ1, TVP38, ESL2, PCK1, UBP11, SKG1, SIR1, JLP1, YBT1, PRP19, YLL032C, TPO1, PAU17, BPT1,
LMO1, RTT109, TEN1, UBR2, YLR030W, YLR031W, RIC1, MLO50, EMA19, NRS1, MNL2, PER33, SPC3, XYL2, SIC1, EMP46, RAX2, GAA1, ERG27, APC9, CDC45, HOG1, TML25, SRN2, YPS1,
APC2, CKI1, PDC5, PUT1, PCD1, ACS2, SHH4, PUS5, SEC10, DPH5, TAG1, IDP2, TFS1, VTA1, SWI6, PBA1, HMX1, ENT2, PNP1, CRR1, BNA5, FAR10, LIP2, VPS34, CSC1,
YLR257W, GSY2, RED1, BOP2, SEC22, CMG1, DBP9, RSO55, GUF1, COQ11, YLR297W, YHC1, ECM38, HRI1, CDC25, ATG39, SFH1, VRP1, YLR345W, ORM2, TAL1, ATG33, DCR2, MDM30, ARC18,
PSY3, FBP1, SMC6, VAC14, PUN1, URA4, TUS1, ATG23, CNA1, CAR2, SEC39, NGK1, VMA6, FPR4, HMG2, PDP3, NBP1, ERG13, CTK3, SEC65, ALO1, YML083C, WAR1, COG8, DAK1,
ORC1, MFT1, HUG1, SPC2, CAT2, AMD1, RCF1, USA1, PSP2, PPZ1, CDC5, MVP1, PLB1, ADI1, ERG5, SPO20, FMS1, UBC7, CSI1, FAR8, RSF1, EIS1, YET2, SAM37, RNA14,
ARG7, TVP18, SDD2, RCO1, PDS5, VPS20, YMR090W, SNO1, MTG1, YMR099C, MUB1, SRT1, HFD1, YMR114C, MGR3, SHH3, ASI1, ERG29, GAT2, IMP1, YIM1, YMR155W, TPP1, CVM1, PAH1,
MLH1, ALD2, PAI3, SIP18, MMT1, SPT21, YMR181C, YMR187C, GYL1, ERG2, INP1, TRS130, ESC1, ERG8, FMP42, BCH1, COA6, FAA4, GAD1, ROY1, CUE1, PPA2, URA10, PRM15, ATR2,
JNM1, PRC1, ADH2, SNO4, ERR3, PAU19, COS1, DDI2, THI12, FIG4, ABH1, PFS2, PHA2, ATP11, TOS6, MON2, ERG24, ALP1, LYP1, PIK1, IST1, POL2, DSL1, NRD1, MPA43,
ATG2, ZWF1, LAP3, YTP1, YNL234W, BNI4, ATG4, ALG9, IES2, MRX7, SPS19, NNR1, SLZ1, YNL195C, YNL194C, SRP1, KAR1, MDG1, APC1, PSD1, FMP41, CBK1, YNL146W, MPF1, EAF7,
FPR1, CPT1, NMA111, MLS1, YNL115C, LEU4, POL1, PHO23, TOP2, LAT1, ARP5, COG5, SNI445, LAP2, YNL040W, IDH1, PBI2, SPO1, YNL011C, IDP3, SIS1, CIT1, LRO1, ARE2, MRPL50,
MPP6, ALG12, PET494, BIO4, YNR061C, HXT17, MAN2, YOL162W, YOL159C-A, CSS3, IMA2, HPF1, NOP8, RTC1, MDH2, HRP1, MCH4, PAP2, PTH4, SKM1, YOL107W, IZH4, COQ3, HAL9, MPD2,
DUF1, PHM7, ATG34, ATG19, DSC2, SDH5, INP54, GPD2, AIM39, GSH2, RRT8, PSK2, PEX15, NGL1, SMC5, OPI10, SIL1, GAS5, LAG2, YOL024W, IFM1, TLG2, ESC8, IRC10, HRD1,
MDM12, COQ10, YSP3, DNL4, SLG1, TIR4, ERP4, AHC1, CIN5, CRS5, EXO1, CYC2, STD1, RSB1, CKA2, CYT1, MSA1, CDC21, DIA2, CRC1, PIN2, VAM3, TFC7, YOR111W, CEX1,
AZF1, CIM1, RTC5, CAT5, VPS17, LSC1, ATG40, DCS2, HEM15, MPC54, GAC1, SYC1, GSP2, YOR186W, MGM1, WTM1, DGA1, APC5, CLP1, OSW1, TRE2, HNT3, DSE3, HRK1, HEM4,
RFM1, FSH3, MUM3, ISW2, SNU66, SPS4, COT1, SCD5, TFB6, CIR2, SNX3, PIP2, RAD17, FIT2, FIT3, YOR387C, HSP33, ERR1, PAU21, PAU22, ERR2, HSP32, DIP5, YPL264C, KEL3,
FUM1, YPL257W, VIK1, GYP5, YPL247C, USV1, GRE1, PCL8, SAR1, YPL216W, SRP72, TYW1, OXR1, DDC1, MIY2, POS5, UIP4, CUP9, TRE1, MRPL40, DAP1, SVS1, YPL162C, BEM4, AIM44,
KIP2, RRD2, MKK2, ODC1, TAF14, KAP120, RNY1, VPS30, YPL113C, CAR1, GDE1, CQD1, MSD1, ATG21, MSY1, PNG1, SSU1, YDC1, BRO1, MOT1, MUK1, HTC1, MFM1, LEE1, ARL3,
SGF11, SSN3, YPL039W, PMA2, SVL3, PHO85, ERG10, ULP1, SWI1, HST2, CIP1, MRPS16, NCR1, LSP1, ULA1, PDH1, YPR003C, ICL2, CMR3, YPR015C, RLF2, ATH1, MSF1, ATG11, MAK3,
SEC8, TFB4, YMC1, NOT5, MRL1, GRS2, TMH18, ISR1, YTH1, CLB5, YPR127W, CTF4, LOA1, KAR3, NCA2, TDA6, CUR1, GPH1, YPR172W, AOS1, GDB1, MLC2, AQY1, GDH3, BDH1,
ACS1, GIP4, SAW1, LTE1, MDM10, FUN14, ERP1, PAU7, DFP1, UIP3, KTD1, YAT1, SFT2, SCS22, CDC27, SSA3, AST1, PRX1, KIP1, SAS3, PIN4, SEC17, MOH1, ECM13, ERD2,
APL3, STU1, YBL029C-A, YBL029W, APN2, NTH2, RCR1, UGA2, GRX7, SCO2, ETR1, CDS1, EDS1, CSG2, FAT1, ZTA1, FMP23, REG2, YBR053C, MUM2, YBR062C, BAP2, TAT1, YBR071W, ECM8,
MIS1, POL30, DPB11, SIP4, TRL1, IML2, YJL070C, YJL068C, MPM1, YHC3, PEP8, IRC8, CHM7, SDH9, YCL012C, EGO2, YDR182W-A, YGL007C-A, YGR204C-A, YIR018C-A, LSO1, YJR151W-A, DPA10, ERI1, GIP2,
MIN3, VMA9, COA2, YAR035C-A, SUS1, YGR174W-A

Microarray analysis - WT vs TF Deletion (indirect evidence; Vizoso-Vázquez 2018, PMID 29449612). Strain W303a. Condition: Grown overnight in complete SD medium with specific amino acid supplements and 2% glucose, then diluted to OD600 0.4 in fresh medium and cultured at 30 °C with shaking until mid-log phase (OD600 0.6). Cisplatin treatment (600 μM in DMSO), incubated for 4 hours at 30 °C in the dark with agitation. Transcription factor gene deletion. Genes negatively regulated (1453):
SEO1, YAL065C, YAL064W-B, YAL064W, FLO9, PBY1, YBR096W, VPS15, YSA1, TKL2, CBP6, PTC4, TPS1, ATG14, MEC1, ATG42, RTC2, YSW1, ARA1, TBS1, ICS2, IFA38, SSE2, ECM31, YPC1,
MBA1, MED8, AIM4, DER1, LDH1, ERV15, AME1, YBP1, ATG12, PYC2, PDB1, OM14, AAG1, ERT1, VVS1, YBR242W, RRT2, RCF3, MIC12, BIT2, HSM3, RIF1, DPB3, SAF1, YBR284W,
HAB1, APE3, BSD2, VBA2, MAL33, MAL31, MAL32, MRC1, PEX34, KTA1, GLK1, ATG22, MXR2, FRM2, KCC4, LEU2, YCP4, ADY2, ADP1, POL4, PET18, HSP30, YCR023C, SYP1, SNT1,
PHO87, CTR86, TVS1, SSK22, FUB1, SRB8, TRX3, KIN82, PAU3, ADH7, MPH2, SOR2, GUD1, HBT1, FMP45, YDL218W, GDH2, PRR2, SHR3, HEM3, RTN2, MGT1, SNF3, NUS1, PPH22,
DLD2, UGX2, STE7, CRD1, RPO21, PPH21, CDC53, STF1, YDL129W, VCX1, PCL2, SNA4, UBP1, IWR1, TMA17, MSS2, PHO2, DUN1, BUG1, SNU23, UBX3, NUR1, YDL086W, NDE2, MRK1,
MDH3, BRE1, CBS1, PEX19, USO1, PBP4, NPC2, MRP10, MTF2, PRP9, MRX9, GPM2, RPN4, ERP3, TSC13, GRX6, APC11, PTC1, NTH1, MLG1, GCV1, ATG31, VPS54, REG1, RAD28,
PST2, YDR034C-A, HEM13, DET1, CDC34, EMC10, YOS9, TGL2, YDR061W, LCB2, AIM7, RTR2, DOS2, FMP16, SNF11, RAD55, SHU2, PET100, VPS41, SLU7, GIS1, TVP15, STE5, ALT2, MRX14,
DPB4, YDR131C, PEX7, SAN1, SWI5, CTH1, SAC3, NBP2, SEC5, ARG82, UBC1, SDH4, ATC1, UPS3, MSS116, REF2, CAB5, CBS2, SPC19, RAV2, COQ4, MSC2, MFB1, CRF1, ADK1,
PCF11, PRP42, YDR248C, MET32, CHL4, CTA1, YAP6, YDR262W, DIN7, GLO2, DON1, TLD1, GCN2, DPP1, ZIP1, MGP12, INM2, RTT103, DPL1, MHR1, SUR2, CFT1, HNT2, PMT7, SRB7,
OMS1, SKP1, IRC3, RQC1, MSN5, MRX8, MRPS28, SPC110, GGA1, MOR1, XRS2, CTS2, ARH1, YRA1, COI1, NKP1, CIN10, SPT3, HPT1, DIT1, DFM1, SYF1, DYN2, SNX41, PPM1,
APT2, TSA2, NHX1, HEH2, STP1, SPP41, PRP3, YDR476C, KRE2, VPS72, VPS60, PKH1, IZH1, MZM1, VPS3, ITR1, PLM2, GNP1, GRX2, SLF1, SPS2, SNA2, APA2, STL1, RMD6,
DSF1, HXT13, HPA3, SIT1, CIN8, SDD1, AFG1, VMA8, FRD1, VMA3, GEA2, URA3, UBC8, GLC3, VAB2, YEA4, WBP1, SEC3, TIR1, HEM14, AFG3, YAT2, CHO1, FIR1, EDC2,
ERG28, SPO73, SAP1, JHD1, PIC2, PET117, PCL6, ICL1, RRT13, MRX1, AIM9, TSC11, AIM11, AST2, SSA4, SWI4, LSM4, AVT6, GDI1, MAG1, UBP5, FTR1, SPI1, YER158C, RAD4,
DNF1, RAD3, BRR2, RAD24, TMT1, PDA1, DMC1, FMP10, FAU1, COS4, DDI3, AGP3, AQY3, DAK2, FMP32, FET5, CAK1, CAF16, BUD27, PAU5, SMX2, YFL012W, SMC1, SEC4, YPI1,
YFH7, FAR7, CMK1, IGD1, ROG3, PES4, YFR035C, CDC26, SAP155, IRC6, BNA6, KGD4, HXK1, YGL258W-A, BRR6, KAP114, SEC15, TAN1, YGL230C, SAP4, VID30, COG1, NIF3, SIP2, KEX1,
EMP24, MDS3, DSD1, CDC55, MND1, ATG1, YRB30, AIM14, YGL159W, RCK1, AMS1, NUT1, RPL9A, RRT6, GPI10, PCL10, ITC1, GPG1, SNF4, SLD3, NSA1, VPS73, SEH1, VPS45, MAD1,
SCY1, YGL081W, KXD1, HNM1, HSF1, ALG2, PKP2, GEP7, OLE1, MST27, RNA15, HEM2, OCH1, VIR1, MIG1, GET1, CKB1, ERG4, LEU1, PMC1, COG7, ERG26, TFG2, UGA1, MTL1,
YGR026W, ERV1, POP6, ORM1, NQM1, RME1, YGR045C, TFC4, SCM4, FMP48, MCO32, RSC1, LST7, GID10, YGR067C, ART5, ROM1, ENV11, YGR079W, PDC6, NNF2, DBF2, DRN1, VMA21, VOA1,
CLB1, CLB6, YGR111W, YGR122W, VSB1, YGR126W, YGR127W, CBF2, VPS62, GPC1, CCM1, GTO1, CYS4, PEX35, CBP4, PBP1, RNR4, QCR9, BUB1, CRH1, XKS1, FYV8, YGR201C, YCH1, TDA10,
GPI1, PET54, AMA1, BNS1, NAS6, MIC26, SPG1, KEL2, MPC3, LSC2, CPD1, SOL4, MGA1, COQ6, GND2, SLH1, EFG1, TAF1, SCW4, PXR1, IMA1, MAL11, MAL12, COS6, COS8,
DFP4, YHL042W, VMR1, GUT1, WSC4, APM2, YHL017W, YLF2, YHL012W, SHU1, LAG1, LEU5, NEM1, SOD2, YSC83, RPS27B, MYO1, VMA16, DAP2, YHR033W, PUT2, RRF1, MSC7, NCP1, FSH1,
SMF2, CUP1-1, YHR054C, CUP1-2, RSC30, CPR2, FYV4, GIC1, HTD2, ERG7, PPE1, NMD2, LRP1, GRE3, TRR2, CTM1, MSH1, YCK1, SPL2, YHR140W, SPO12, RTT107, LAM1, PEX18, MPC2,
DNA2, PRP8, CDC23, MTG2, ATG7, ERG9, AIM18, SMN1, BAT1, YHR210C, FLO5, IMA3, SUC2, POT1, COA1, GUT2, MLP2, NDC80, SSL2, AXL2, OM45, CSM2, ASG1, AYR1, POG1,
RPI1, SDP1, COX5B, SLM1, FMC1, FYV10, YIL089W, AIM19, CAB2, HOP1, PCI8, MAM33, SEC6, RNR3, YIL060W, RGI2, YIL055C, MMF1, PCL7, DFG10, NEO1, BCY1, SSM4, IRR1, VID28,
YIL014C-A, PDR11, TIR3, INP51, MPH1, YIR016W, MET28, DAL1, MGA2, NRE1, YPS6, PAU15, YIR042C, IMA4, YJL218W, REE1, PEX2, CBP1, NCE101, ECM25, RPS14B, SWE1, MNN5, ATG36, RBH1,
ATP12, SET2, ERG20, YJL163C, JJJ2, FMP33, CIS3, FBP26, SNA3, IDS2, ROQ1, RPB4, GLG2, YJL132W, NCA3, ASF1, MDV1, IME2, SET4, CHS6, SAP185, PHS1, YJL027C, MAD3, AVT1,
APL1, MHO1, SPC1, GPI14, ILV3, RBH2, PET191, MLO127, NUP85, VPS55, ANB1, HAM1, MOG1, AIM24, EAF6, ACF4, BIR1, GRR1, FIP1, IME1, SFC1, YJR096W, YJR098C, YUH1, AIM25,
RSM26, VPS25, SOD1, YMR1, RSM7, YJR114W, TDA4, STE24, ILM1, IBA57, RSF2, XPT1, HIR3, YJR142W, YJR149W, DAN1, SOR1, MPH3, PAU16, YKL222C, MCH2, URA1, SAC1, ADD66, LOS1,
MST1, SDS22, HYM1, PXA2, FAT3, ASH1, KKQ8, TPK3, PIR3, YKL162C, NNR2, MCR1, DBR1, SDH3, TGL1, CTK1, CMC1, RCI50, RRN3, SSH4, OAC1, SBA1, SLD2, YKL107W, MTC2,
CWP2, MBR1, YKL091C, CUE2, MIF2, CYT2, AAN1, YNK1, YET1, YKL063C, BLI1, NUP120, SFK1, LPX2, PRI2, SPC42, VPS24, PTM1, TUL1, TTI1, GPX1, PAN3, HCS1, CCE1, UFD4,
LAC1, BYE1, MRP17, OSH6, ECM9, FOX2, YPT52, YKR015C, HEL1, NTR2, RQT4, SET3, GAP1, PLN1, FMP46, HFL1, MRS4, GLG1, OAF3, GPT2, BET3, ECM4, MSA2, VPS501, TRZ1,
MTD1, NUP133, MRPL20, TVP38, TGL4, ESL2, UBP11, SIR1, FLO10, MHT1, MMP1, JLP1, YLL054C, YLL053C, AQY2, PRP19, TPO1, PAU17, BPT1, YEH1, LMO1, YLR001C, RLP24, TEN1, UBR2,
YLR030W, YLR031W, SMF3, YLR036C, RIC1, MLO50, EMA19, NRS1, MNL2, PER33, SPC3, XYL2, EMP46, RAX2, HRT3, ERG27, CDC45, HOG1, TML25, SRN2, APC2, TIS11, SLS1, PUT1, SMD3,
YLR152C, SHH4, PUS5, DPH5, TAG1, IDP2, YLR177W, TFS1, VTA1, SWI6, TOS4, MMR1, UPS1, PBA1, COQ9, PNP1, CRR1, CPR6, BNA5, THI7, FAR10, LIP2, CSC1, IRC20, SYM1,
NDL1, GSY2, RED1, NEJ1, BOP2, SEC22, DCS1, CMG1, PIG1, RSO55, PUT7, MEC3, GUF1, COQ11, YLR297W, ECM38, HRI1, CDC25, ATG39, MRPL15, EST2, SFH1, REC102, VRP1, YLR345W,
LUG1, ILV5, ATG33, DCR2, MDM30, FBP1, SMC6, VAC14, BDF1, GAG1, ATG17, TUS1, ATG23, ECM30, CAR2, SEC39, NGK1, VMA6, PDP3, YLR456W, NBP1, YML131W, MSC1, ERG13, NGL3,
TSL1, ALO1, YML082W, CFF1, WAR1, COG8, DAK1, ERV41, HUG1, CYB2, SUR7, PRP39, CAT2, AMD1, SRC1, RCF1, PSP2, MRPL39, MIN4, YAP1, GIS4, GLO1, YPT7, CDC5, AIM34,
MVP1, ADI1, ERG5, PEX9, MSS1, CSI1, FAR8, RSF1, EIS1, ARP9, SUB1, AAC1, SAM37, RNA14, AEP1, SOV1, TVP18, SDD2, RCO1, PDS5, VPS20, YMR090W, MTG1, YMR099C, MUB1,
HFD1, SHH3, ASI1, DLT1, JLP2, REC114, ERG29, GAT2, RIM11, FDO1, TIF34, IMP1, YIM1, CVM1, PAH1, MLH1, ALD3, ALD2, HOT1, PAI3, SIP18, ECM5, MMT1, SPT21, YMR181C,
RTP1, GYL1, YMR196W, CLN1, ERG2, INP1, YMR209C, TRS130, ERG8, FMP42, BCH1, RNT1, COA6, FAA4, GAD1, GTO3, MLO1, PET111, ROY1, TPS3, YMR262W, CUE1, PPA2, URA10, BUL1,
PRM15, ATR2, CAT8, AEP2, MRPL33, DSS1, GOT1, JNM1, PRC1, DYN3, YME2, ADH2, GLC8, TGL3, SNO4, ERR3, PAU19, COS1, DDI2, PEX6, PHA2, ATP11, MCK1, TOS6, MON2,
MRX6, PCL1, ERG24, ALP1, PDR17, ATG2, LAP3, YTP1, YNL234W, ATG4, SSU72, IES2, PEX17, MRX7, SPS19, NNR1, SLZ1, YNL195C, YNL194C, YNL193W, DUG3, SRP1, KAR1, PBR1, MDG1,
APC1, PSD1, YNL165W, YGP1, YNL146W, MPF1, AAH1, NAM9, EAF7, FPR1, CPT1, TEP1, SPC98, NMA111, NCS2, MLS1, YNL115C, DBP2, OCA1, RHO2, TOP2, SWS2, APJ1, TOM7, SUN4,
COG5, SNI445, LAP2, BOP3, YNL040W, GPI15, CRZ1, SSN8, PBI2, HEF3, SPO1, YNL011C, IDP3, ASI3, CIT1, RCF2, MRPL50, MPP6, EGO4, MRPS12, PET494, YNR061C, HXT17, MAN2, YOL162W,
CSS3, IMA2, HPF1, FRE7, DCP1, RTC1, GAS4, MDH2, HRP1, MCH4, PAP2, PTH4, SKM1, YOL107W, WSC3, IZH4, COQ3, HAL9, DUF1, MHF1, PHM7, ATG34, ATG19, AVO1, SDH5,
CRT10, AIM39, DDR2, GSH2, RRT8, PSK2, SMC5, OPI10, GAS5, LAG2, YOL024W, IFM1, DIS3, TLG2, ESC8, IRC10, MDM12, IZH2, DNL4, SGT2, SLG1, TIR4, ERP4, YOR019W, AHC1,
STI1, CIN5, CRS5, EXO1, HIR2, CKB2, GLO4, IRC23, TOM6, RSB1, CKA2, CYT1, MSA1, CDC21, UFE1, DIA2, ARF3, CRC1, PIN2, VAM3, TFC7, YOR111W, AZF1, CIM1, RTC5,
CAT5, LSC1, MDM32, SMP3, ATG40, SLP1, DCS2, HEM15, GAC1, SYC1, GSP2, YOR186W, PEX27, TOA1, SLK19, MGM1, AIM41, ODC2, MCP1, WTM1, HES1, DGA1, APC5, TUM1, TRE2,
CDC31, HNT3, DSE3, PNT1, HRK1, FSH3, ISW2, SNU66, SPS4, COT1, FAA1, GNT1, SCD5, PUT4, CIR2, SNX3, PIP2, RAD17, FIT2, FIT3, HSP33, ERR1, PAU21, PAU22, ERR2,
HSP32, PBI1, KAR9, ACM1, YPL264C, YPL257W, VIK1, YPL247C, HSP82, ENV7, USV1, GRE1, FMP40, PCL8, YPL216W, TYW1, TPK2, YIG1, CSM4, OXR1, UIP4, PPQ1, CBC2, CUP9, COX10,
DAP1, REV3, SVS1, AIM44, KIP2, RRD2, PPT2, PXA1, POC4, MKK2, SPP1, ISU1, ODC1, TAF14, RNY1, VPS30, MRP51, YPL113C, CAR1, MSD1, ATG21, INA17, MGR2, MSY1, SEC62,
SSU1, YDC1, MOT1, RPS9A, YTA6, UBP16, HTC1, VPS28, CWC27, MFM1, LCL1, ARL3, MNN9, SGF11, SSN3, PHO85, ERG10, ULP1, SWI1, HST2, MRPS16, NCR1, ULA1, PDH1, YPR003C,
ICL2, CMR3, YPR015C, RLF2, AGC1, CCL1, ATH1, YOP1, APL4, CSR2, MSF1, ATG11, MAK3, SEC8, TFB4, YMC1, JID1, NOT5, GRS2, YPR089W, RDS3, TMH18, SNT309, YTH1, GLD1,
CLB5, CTR1, YPR127W, TAZ1, KAR3, SUE1, URN1, NCA2, TDA6, CUR1, GPH1, MRP2, YPR172W, AOS1, GDB1, MLC2, YPR196W, GDH3, BDH1, ACS1, OAF1, SAW1, LTE1, FUN14, PAU7,
UIP3, KTD1, DFP2, YAT1, FLO1, YAR069C, SFT2, BNA4, HOI1, CDC27, PET112, SSA3, AST1, UBP13, PRX1, KIP1, TOD6, SAS3, PIN4, SEC17, MOH1, ERD2, APL3, STU1, YBL029C-A,
YBL029W, APN2, NTH2, RCR1, UGA2, GRX7, POA1, SCO2, ETR1, CDS1, EDS1, CSG2, SCO1, CHS2, ZTA1, FMP23, REG2, YBR053C, MRX18, ORC2, YBR062C, TIP1, TAT1, ALG14, YBR071W,
HSP26, ECM8, YBR085C-A, RFC5, POL30, DPB11, SIP4, ARG3, TRL1, EXO70, YJL070C, YJL068C, MPM1, COA3, IKS1, LOG1, IRC8, CHM7, SDH9, GYP6, IRC18, VPS53, YKR104W, YBR182C-A, YCL012C,
YDR182W-A, CSH1, YDR246W-A, YGL007C-A, YGR204C-A, YGR240C-A, YHR007C-A, YIR018C-A, LSO1, LLP1, YJR151W-A, DPA10, ERI1, YMR001C-A, YMR105W-A, GIP2, YMR175W-A, MIN3, YMR242W-A, VMA9, DGR1, MCO10, YOR161C-C, YAR035C-A, SUS1,
YGR174W-A, YHR214C-D, PLS1

Microarray analysis - wt vs TF mutant (indirect evidence; Vizoso-Vázquez 2018, PMID 29449612). Strain W303. Condition: SD medium. Genes regulated, sign not stated (124):
NHP6B, YBR113W, YBR116C, MUD1, YBR174C, MSI1, YBR232C, SLM6, RRP7, YCR006C, YCR022C, YCR049C, CPR4, YDL241W, YDL172C, YDR094W, YDR124W, YDR154C, YDR187C, PEX29, LAM5, YGL235W, EDC1, RAD54, RIM8,
YGL034C, RPN14, YGR018C, VHT1, CTT1, YGR130C, YGR269W, MAL13, YHL041W, RIM101, RIM4, RPL14B, DYS1, CSS1, YIL058W, CAP2, YJL211C, MBB1, AIM23, YJL119C, TPH3, OPI3, DMO1, YJR128W, AAD10,
JEN1, YKL147C, RPT1, YJU2, MMO1, YSR3, FPS1, SDH2, GAL2, YLR112W, YLR125W, SEC13, YLR280C, YLR317W, TMA10, YLR339C, YLR374C, YLR379W, CTF3, YLR402W, LEU3, TSA1, YML009W-B, YMR103C, MYO5,
YMR135W-A, FCP1, LIP1, YMR304C-A, YMR316C-B, RPD3, MSB3, MRPL17, UBP10, COX5A, YNR042W, BIO5, FRE4, YNR077C, YOL166C, IRA2, MIM1, CUE5, YOR055W, IRC14, YOR203W, DSC3, YOR263C, YOR343C, PYK2,
PRE10, AMF1, GAL4, YPL182C, FRK1, SSE1, YPR014C, IRC16, YPR064W, NCE102, GCV3, YAL042C-A, PMT2, CYS3, SWC3, YAR053W, MIX23, YBL083C, SCT1, CPP1, OLA1, YJL052C-A, HCA4, YMR272W-B

Microarray analysis - wt vs TF mutant (indirect evidence; Vizoso-Vázquez 2018, PMID 29449612). Strain W303. Condition: SD medium + 600 micromolar cisplatin. Genes regulated, sign not stated (85):
CYC8, MUD1, MSI1, COS111, ROT2, YBR232C, YCR006C, YCR022C, YDL241W, CDC48, YET3, SED1, YDR124W, YDR133C, HXT7, YDR442W, YEL067C, GPA2, GAT1, YGL072C, RIM8, YGL034C, YGR018C, VHT1, PIL1,
CTT1, ENO1, MAL13, YHL041W, DYS1, RTC3, CSS1, YIL012W, YAP5, VPS35, TPH3, SSC1, PTK2, DMO1, JEN1, PGM1, YJU2, MSN4, MMO1, AIM26, YKR040C, YSR3, TFA2, YCT1, FPS1,
SDH2, GAL2, AHP1, YLR302C, YLR379W, YLR400W, YLR402W, ADH3, YMR103C, GID8, YMR172C-A, YMR194C-A, HOR7, YMR304C-A, FKS3, YMR315W, YNL179C, FRE4, ADH1, IRA2, YOR008W-B, CUE5, EFT1, YOR263C, YOR314W-A,
PRE10, BBP1, MF(ALPHA)1, OYE3, FRK1, NCE102, ICS3, YJL052C-A, YGR146C-A, YBR196C-B
